Acsf2 (MGI:MGI:2388287)
Organism: Mus musculus
Type: Gene Ontology causal activity model

Other statements:
- Acsf2 (located in mitochondrion) [high throughput direct assay: PMID 18614015]